Spore-encoded non-homologous end joining system

Organism: Bacillus subtilis 168
Source: SubtiWiki functional category

Genes and their functions:
- ligD (BSU_13400): non-homologous end joining DNA repair, repair of gapped DNA substrates
   product: DNA repair polymerase/ ligase
   reaction: has inherent polymerization and ligase activities that allow it to fill the short gaps that can arise after realignment of the broken ends and to seal the resulting nicks, contributing to genome stability during the stationary phase and germination; has an intrinsic 5'-2-deoxyribose-5-phosphate (dRP) lyase activity located at the N-terminal ligase domain [PMID 26826709]; ATP + (deoxyribonucleotide)(n)-3'-hydroxyl + 5'-phospho-(deoxyribonucleotide)(m) => (deoxyribonucleotide)(n+m) + AMP + diphosphate (according to UniProt)
- ykoV (BSU_13410): non-homologous end joining DNA repair, repair of gapped DNA substrates
   product: DNA-end-binding protein Ku
   reaction: stimulation of ligD non-homologous end-joining activity [PMID 23691176, 26961308]; binds at the DNA double-strand breaks and recruits the ligase LigD to seal the break [PMID 15778718, 16518468]
   localization: associates with the nucleoid during germination [PMID 16497325]

Parent categories: Information processing > Genetics > DNA repair/ recombination
